Reaction: triphosphate (MNXM332) + H2O (WATER) = phosphate (MNXM9)
Not balanced or not checked.
Compounds:
- triphosphate (MNXM332; chebi:18036), O10P3, charge -5, SMILES O=P([O-])([O-])OP(=O)([O-])OP(=O)([O-])[O-]
- H2O (WATER; mnx:WATER), H2O, charge 0, SMILES [H]O[H]
- phosphate (MNXM9; chebi:43474), HO4P, charge -2, SMILES [H]OP(=O)([O-])[O-]

The same reaction in each source database:
- ModelSEED: H2O + (Phosphate)n = Phosphate

Names: Polyphosphate phosphohydrolase; R03042; exopolyphosphatase
EC numbers: 3.6.1.11 (exopolyphosphatase)
Source identifiers: ModelSEED rxn15388
MetaNetX MNXR173325
